anaerobic aromatic compound degradation (Thauera aromatica) in Streptomyces coelicolor A3(2)
Subsystem of Sco-GEM, a genome-scale metabolic model of Streptomyces coelicolor A3(2). It holds 2 reactions and 2 genes.
The model file names no subsystems; reactions are grouped by the subsystem or pathway that their identifiers have in BiGG, VMH, KEGG or MetaCyc, so a group may be only a fragment of its pathway.

reaction | equation | compartment | EC | gene rule | PMID
3-hydroxyacyl-CoA dehydrogenase | 2-carboxymethyl-3-hydroxyphenylpropanoyl-CoA + Nicotinamide adenine dinucleotide → benzoylsuccinyl-CoA + H+ + Nicotinamide adenine dinucleotide - reduced | cytoplasm | 1.1.1.35 | G_SCO0365 [SCO0365] | -
benzylsuccinyl-CoA dehydrogenase | (R)-benzylsuccinyl-CoA + ETF-Oxidized + H+ → ETF-Reduced + (E)-2-benzylidenesuccinyl-CoA | cytoplasm | 1.3.8.3 | SCI30A.11 [SCO1690] | -

Genes: G_SCO0365, SCI30A.11